# barium(2+)
Type: chemical
Organism: Homo sapiens
Identifier: CHEBI:37136

Targets:
- barium(2+) (chemical) down-regulates the activity of KCNJ13 by chemical inhibition. PMID 9620703